Pathway figure: FSTL1‐mediated fibrosis induced by chondrocytes
Paper: FSTL1 Orchestrates Metabolic‐Epigenetic Crosstalk: Glycolysis‐Dependent H3K18 Lactylation Drives Cartilage Fibrosis in Osteoarthritis. Feng Lu, et al. Adv Sci (Weinh). 2026 Feb;13(8). PMC12884748, S1
Text mining of the figure suggests these Homo sapiens genes: KRAS, HRAS, NRAS, PIK3CA, PIK3CB, PIK3CD, PIK3CG, PIK3R3, PIK3R4, PIK3R5, PIK3R6, PIK3R1, PIK3R2, FSTL1, PRKAA1, PRKAA2, AKT1, AKT2, AKT3, MTOR, HIF1A, ITGA6, CXCL10, PARP16

Caption: Schematic illustration of FSTL1‐mediated fibrosis induced by chondrocytes. During the process of chondrocyte fibrosis, FSTL1 enhances glycolysis by activating the HIF‐1 signaling pathway, leading to the accumulation of lactic acid. This accumulation of lactic acid induces histone lysine lactylation modification, which in turn promotes the expression of genes related to fibrosis. Inhibiting lactic acid production can effectively prevent chondrocyte fibrosis, while exogenous lactic acid can reverse this effect
